fenamiphos
Xenopus laevis, Comparative Toxicogenomics Database, MeSH C002698

Interactions in context:
- fenamiphos inhibits the reaction [[6-fluorotestosterone co-treated with Norgestrel] binds to and results in increased activity of AR.L protein] (PMID 33049310)
- fenamiphos binds to and results in increased activity of ESR1.L protein (PMID 33049310)
- fenamiphos binds to and results in increased activity of ESR2.L protein (PMID 33049310)
- fenamiphos binds to and results in increased activity of THRA.L protein (PMID 33049310)
